Pathway figure: Proposed model of (defective) AP-3 dependent acquisition of VAMP8 during Weibel-Palade bodies (WPB) maturation
Paper: Defective AP-3-dependent VAMP8 trafficking impairs Weibel-Palade body exocytosis in Hermansky-Pudlak Syndrome type 2 blood outgrowth endothelial cells. Ellie Karampini, et al. Haematologica. 2019 Oct;104(10):2091-2099. PMC6886443, F5
Text mining of the figure suggests these Homo sapiens genes: VAMP8, CD63, VWF
Text mining of the figure suggests these Mus musculus genes: Vamp8, Cd63, Vwf

Caption: Proposed model of (defective) AP-3 dependent acquisition of VAMP8 during Weibel-Palade bodies (WPB) maturation. WPB in normal endothelial cells (WT, left) emerge from the trans-Golgi network (TGN) and mature by acquisition of recycled membrane proteins, such as CD63 and VAMP8, through endosomal trafficking to the WPB membrane via an AP-3 dependent pathway. Recruitment of VAMP8 promotes the secretion competence of WPB by supporting the formation of trans-SNARE complexes with STX3 and STX4, which will allow WPB to undergo exocytosis upon cellular activation. After membrane fusion, CD63 and VAMP8 are retrieved and, via the early endosome (EE), make their way to another WPB. In the absence of a function AP-3 complex (right), such as in HPS-2 or AP3B1−/− BOEC, WPB fail to recruit CD63 from the early endosomes. This leads to a global redistribution of cellular CD63, increasing its presence on the cell surface during steady state conditions. WPB also fail to acquire (part of) their fusion machinery such as VAMP8, resulting in attenuated WPB exocytosis in response to cellular activation. Following its failure to transfer to the WPB membrane, VAMP8 is possibly rerouted to the lysosome where it is degraded.
